Pathway: D-alanine biosynthesis
Organism: Lactobacillus delbrueckii subsp. bulgaricus (strain ATCC 11842 / DSM 20081 / BCRC 10696 / JCM 1002 / NBRC 13953 / NCIMB 11778 / NCTC 12712 / WDCM 00102 / Lb 14)

Class: Amino-acid biosynthesis

Sub-pathway: D-alanine from L-alanine
Step 1 of 1: Alanine racemase, gene alr (Ldb0360), UniProt Q1GBP6, EC 5.1.1.1
  L-alanine = D-alanine [RHEA:20249]
  Cofactors: pyridoxal 5'-phosphate
  Function: Catalyzes the interconversion of L-alanine and D-alanine. May also act on other amino acids.
  Evidence for the pathway: by sequence model
